Pathway figure: Ingenuity Pathway Analysis network showing the relationships between several assayed genes (emphasized with black arrows)
Paper: Gene expression changes in immune response pathways following oral administration of tetrabromobisphenol A (TBBPA) in female Wistar Han rats. Samantha M. Hall, et al. Toxicol Lett. ;272:68-74. PMC5425951, F2
Text mining of the figure suggests these Homo sapiens genes: DMBT1, CTSE, HLA-A, CLEC10A, TYK2, CTSZ, LILRB4

Caption: Ingenuity Pathway Analysis network showing the relationships between several assayed genes (emphasized with black arrows). Molecules shown in green were downregulated in TBBPA-treated distal uterus according to microarray data. Intensity of green indicates strength of downregulation.
